A human gene variant entry

Variations:
mutations; OmimVar: 610326

Networks:
DNA replication (nt06509)
CGAS-STING signaling (nt06520)

Diseases:
Aicardi-Goutieres syndrome (H00290)

Name of this variant: RNASEH2B mutation
KEGG variant 79621v1, Homo sapiens
Type: Loss of function
Gene: RNASEH2B  ribonuclease H2 subunit B

References:
Crow YJ et al. Mutations in genes encoding ribonuclease H2 subunits cause Aicardi-Goutieres syndrome and mimic congenital viral brain infection. Nat Genet 38:910-6 (2006) doi:10.1038/ng1842
